Possible Drosophila melanogaster genes, matched automatically to the figure's text: ec, ee, Pvr, eb, Pvf2, Pvf3

Caption: Model of Pvf/Pvr regulation of ISC homeostasis. ISC intrinsic Pvr signals are engaged by autocrine Pvf2/3 expression to maintain homeostatic proliferation and differentiation in the Drosophila posterior midgut. Extrinsic stress signals overwhelm Pvr controls of ISC homeostasis and independently promote compensatory proliferation and differentiation in response to enteropathogenic infection. Pvr signals are required for the steady state turnover and fate determination of ISCs under unstressed conditions.
Paper: Autocrine Platelet-derived Growth Factor-Vascular Endothelial Growth Factor Receptor-related (Pvr) Pathway Activity Controls Intestinal Stem Cell Proliferation in the Adult Drosophila Midgut. David Bond, et al. J Biol Chem. 2012 Aug 10;287(33):27359-27370. PMC3431626, F9
Pathway figure: Model of Pvf/Pvr regulation of ISC homeostasis
